Influence of the Microbiome Metagenomics and Epigenomics on Gastric Cancer
Influence of the Microbiome Metagenomics and Epigenomics on Gastric Cancer. Precious Mathebela, et al. Int J Mol Sci. 2022 Nov;23(22):13750. PMC9693604, F2

Activation of RAS/RAF/MEK/ERK pathway by H. pylori cagA oncoprotein. Upon contact with the gastric epithelial cell membrane, the bacteria’s T4SS system releases cagA through a channel, and this triggers endocytosis, a process where proteins get engulfed into the cell. In the phosphorylation dependent pathway c-Src, tyrosine kinase phosphorylates cagA, followed by SHP2 phosphatase cleavage of the phosphate groups from cagA. This leads to downstream activation of the RAS/RAF/MEK/ERK signal transduction pathway which favors tumorigenesis. The phosphorylation independent pathway is the PI3K/Akt/mTOR, which gets activated by cagA and results in products that induce tumorigenesis. Created with BioRender.com. (accessed on 27 September 2022).

Automatic matches of the figure's words to Mus musculus gene names (unchecked): ras, Src, Mtor
